# Il15ra
Organism: Mus musculus
Protein name: Interleukin-15 receptor subunit alpha

Ligands in cell-cell communication lists:
1. Il15 (Interleukin-15): listed by Baccin 2020, Cain 2020, CellTalkDB, ConnectomeDB2025, NicheNet v1, OmniPath ligrecextra, Skelly 2018, Yuzwa 2016; inferred from the human pair; stimulation; Interleukin; secreted ligand; curators' verdict: correct; PMID 12453470, 15265897, 16284400, 17145710, 7641685, 8530383, 10903799, 19710453, 17643103, 17709786, 23104097, 23331499